EC 3.2.1.93, alpha,alpha-phosphotrehalase (SABIO-RK enzyme)
Other names: alpha,alpha-trehalose-6-phosphate phosphoglucohydrolase; phosphotrehalase
Class: Hydrolases > Glycosidases > Hydrolysing O-glycosyl compounds

Reactions measured:
- H2O + Trehalose 6-phosphate <-> D-Glucose 6-phosphate + D-Glucose
- H2O + Trehalose 6-phosphate <-> Glucose 6-phosphate + D-Glucose